Automatic matches of the figure's words to Homo sapiens gene names (unchecked): SPNS2, SPHK1, YAP1

Caption: Sphingosine kinase 1/S1P signaling contributes to pulmonary fibrosis by activating Hippo/YAP pathway and mtROS. In vivo, BLM induced pulmonary fibrosis in WT mice, whereas deletion of Sphk1 in fibroblasts and alveolar epithelial cells conferred protection from pulmonary fibrosis in the Sphk1 knockout mice in the fibroblast or alveolar epithelial cells. In vitro, TGF-β induces activation of SPHK1 in HLFs and blocking SPHK1 activity or expression reduced YAP1 nuclear translocation, mitochondrial ROS (mtROS) production, and expression of fibronectin and α-smooth muscle actin. Experiments with exogenously added S1P-antibody suggest extracellular S1P signaling in YAP1 translocation to nucleus, mtROS generation, and the expression of fibronectin and α-smooth muscle actin. Here, we have not addressed the transport of S1P from inside to outside by S1P transporters and type(s) S1P1-5 receptors involved in transducing the signal inside the cell. The red T bars define inhibition.
Paper: Sphingosine Kinase 1/S1P Signaling Contributes to Pulmonary Fibrosis by Activating Hippo/YAP Pathway and Mitochondrial Reactive Oxygen Species in Lung Fibroblasts. Long Shuang Huang, et al. Int J Mol Sci. 2020 Mar;21(6):2064. PMC7139883, F12
Pathway figure: Sphingosine kinase 1/S1P signaling contributes to pulmonary fibrosis by activating Hippo/YAP pathway and mtROS
